CTNNB1 (Homo sapiens): relations recorded in PhosphoSitePlus

CTNNB1 has its phosphorylation controlled by ABL1 [PMID 12360290, 12740122, 14517306, 16952352, 17087658, 17318191 and 20 more]; AKT1 [PMID 16476742, 17287208, 18220336, 18578522, 19276368, 19413330 and 64 more]; AKT2 [PMID 16476742, 17287208, 18220336, 18578522, 19276368, 19413330 and 64 more]; CAMK2A [PMID 16476742, 17287208, 17855441, 18220336, 18578522, 19276368 and 65 more]; CDK5 [PMID 17009320, 17494752, 18452278, 18578522, 18707149, 19664994 and 23 more]; CHUK [PMID 9065402, 9312064, 9990852, 11751573, 11834740, 11955436 and 110 more]; CSNK1A1 [PMID 9065402, 9312064, 9482734, 10023673, 10488109, 11955436 and 48 more]; CSNK1D [PMID 9065402, 9312064, 9482734, 10023673, 10488109, 11955436 and 48 more]; CSNK1E [PMID 9065402, 9312064, 9482734, 10023673, 10488109, 11955436 and 48 more]; CSNK2A2 [PMID 12027456, 12432063, 19141652, 21983960, 27251275, 38041178]; EGFR [PMID 7962096, 8081883, 12740122, 14517306, 15371335, 16952352 and 25 more]; ERBB2 [PMID 12740122, 14517306, 16952352, 17087658, 17318191, 19104148 and 13 more]; FGFR2 [PMID 15371335, 17052462, 17318191, 20026641, 21237163, 22558232 and 6 more]; FGFR3 [PMID 15371335, 17052462, 17318191, 20026641, 21237163, 22558232 and 6 more]; GSK3A [PMID 9065402, 9312064, 9482734, 9990852, 10023673, 10488109 and 96 more]; GSK3B [PMID 8666229, 9065402, 9233789, 9312064, 9482734, 9990852 and 117 more]; JAK3 [PMID 17318191, 18180459, 20026641, 20736484, 20840866, 21983960 and 6 more]; MAP3K2 [PMID 16199882, 16476742, 17287208, 17494752, 18220336, 19276368 and 57 more]; MAPK12 [PMID 25961922, 26740630]; MAPK8 [PMID 9065402, 9312064, 9990852, 11751573, 11834740, 11955436 and 92 more]; NTRK1 [PMID 15371335, 17052462, 17318191, 20026641, 21237163, 22558232 and 6 more]; PAK1 [PMID 16199882, 16476742, 17287208, 17494752, 18220336, 18578522 and 89 more]; PAK2 [PMID 16476742, 17287208, 18220336, 18578522, 19276368, 19413330 and 64 more]; PAK4 [PMID 16199882, 16476742, 17287208, 17494752, 18220336, 19276368 and 57 more]; PLK1 [PMID 19001871, 24275569, 34585824, 36793862].
CTNNB1 has its phosphorylation controlled by PMVK [PMID 36808719]; PRKACA [PMID 9065402, 11751573, 11834740, 11955436, 12000790, 12167628 and 165 more]; PRKCD [PMID 25639486]; PRKCZ [PMID 9065402, 11955436, 12000790, 12239584, 12799363, 14500351 and 43 more]; PRKD1 [PMID 12432063, 19141652, 22511927, 24240237, 29108267, 37568667 and 1 more]; PTK2 [PMID 15371335, 17052462, 17318191, 20026641, 21237163, 22558232 and 6 more]; PTK6 [PMID 15371335, 17052462, 17087658, 17318191, 20026641, 21237163 and 11 more]; SRC [PMID 10593980, 11279024, 11836526, 12571228, 12740122, 14517306 and 23 more]; TBK1 [PMID 16476742, 17287208, 18220336, 18578522, 19276368, 19413330 and 64 more].
CTNNB1 has its state changed by AKT1 [PMID 16476742, 17287208, 18220336, 18573912, 18578522, 19276368 and 65 more]; AKT2 [PMID 16476742, 17287208, 18220336, 18573912, 18578522, 19276368 and 65 more]; CSNK1A1 [PMID 9065402, 9312064, 9482734, 10023673, 10421629, 10488109 and 56 more]; CSNK2A2 [PMID 12027456, 12432063, 19141652, 21983960, 27251275, 38041178]; GSK3B [PMID 8666229, 9065402, 9233789, 9312064, 9482734, 9990852 and 126 more]; PAK1 [PMID 15662029, 16199882, 16476742, 17060906, 17287208, 17494752 and 92 more]; PAK2 [PMID 15662029, 16476742, 17060906, 17287208, 18220336, 18578522 and 67 more]; PRKACA [PMID 9065402, 10376602, 10376603, 10908731, 11029009, 11029403 and 185 more]; PRKCD [PMID 24211779, 25523949, 25639486]; SRC [PMID 9628900, 10593980, 11279024, 11836526, 12571228, 12740122 and 27 more].